RHEA:72371: dehydroepiandrosterone 3-sulfate(out) + succinate(in) = dehydroepiandrosterone 3-sulfate(in) + succinate(out)

Left side:
- dehydroepiandrosterone 3-sulfate [dehydroepiandrosterone sulfate(1−)] (outside): CHEBI:57905; formula C19H27O5S, charge -1; SMILES C[C@]12CC[C@H](OS(=O)(=O)[O-])CC1=CC[C@@H]1[C@@H]2CC[C@]2(C)C(=O)CC[C@@H]12
- succinate [succinate(2−)] (inside): CHEBI:30031; formula C4H4O4, charge -2; SMILES O=C([O-])CCC(=O)[O-]
Right side:
- dehydroepiandrosterone 3-sulfate [dehydroepiandrosterone sulfate(1−)] (inside): CHEBI:57905; formula C19H27O5S, charge -1; SMILES C[C@]12CC[C@H](OS(=O)(=O)[O-])CC1=CC[C@@H]1[C@@H]2CC[C@]2(C)C(=O)CC[C@@H]12
- succinate [succinate(2−)] (outside): CHEBI:30031; formula C4H4O4, charge -2; SMILES O=C([O-])CCC(=O)[O-]
Reaction SMILES (left to right): [H][C@@]12CC=C3C[C@@H](OS(=O)(=O)[O-])CC[C@]3(C)[C@@]1([H])CC[C@]1(C)C(=O)CC[C@@]21[H].O=C([O-])CCC(=O)[O-]>>[H][C@@]12CC=C3C[C@@H](OS(=O)(=O)[O-])CC[C@]3(C)[C@@]1([H])CC[C@]1(C)C(=O)CC[C@@]21[H].O=C([O-])CCC(=O)[O-]
Status: approved, transport across a membrane, chemically balanced.
Specific form of: dehydroepiandrosterone 3-sulfate(out) + a dicarboxylate(in) = dehydroepiandrosterone 3-sulfate(in) + a dicarboxylate(out) (RHEA:72451)

Literature: PMID:16079298
